Pathway figure: This image, created with BioRender
Paper: VEGF and Neurotrophins Interaction in the Retinal Neurovascular Unit Homeostasis: A Target for Ocular Disease Treatment and Management. Annamaria Di Criscio, et al. Pharm Res. 2026 Mar 11;43(3). PMC13076454, F4
Automatic matches of the figure's words to Homo sapiens gene names (unchecked): NTS, MNT, NGF, BDNF

Caption: This image, created with BioRender.com, illustrates the maturation process and mechanisms of action of neurotrophins (NTs). On the left, the NT biosynthesis pathway is depicted, beginning in the nucleus with DNA transcription into mRNA, followed by translation of the pre-pro-NT in the endoplasmic reticulum. The precursor then undergoes proteolytic cleavage to form the pro-NT, and subsequently the mature NT (mNT), which is processed in the Golgi apparatus before being secreted as a homodimer. On the right, the mechanisms of action of NTs are shown. Mature NTs (such as NGF and BDNF) bind to specific tropomyosin receptor kinases (TrkA, TrkB), activating intracellular signaling cascades including PLCγ/PKC, Ras/MAPK, and PI3K/AKT pathways, leading to cell survival, regeneration, synaptic plasticity, and repair. In contrast, pro-NTs bind with high affinity to the p75NTR receptor, often in complex with sortilin, activating the JNK pathway and promoting apoptosis. Mature NTs can also bind to p75NTR, but with lower affinity, leading in some contexts to NF-κB pathway activation and alternative cellular responses
